L-cysteine degradation III (MetaCyc pathway; reactions matched in BKMS-react)

1. L-cysteine + 2-oxoglutarate = mercaptopyruvate + L-glutamate
   enzyme: aspartate transaminase (EC 2.6.1.1) [Homo sapiens GOT1L1, GOT1, GOT2; Mus musculus Got1l1, Got1, Got2; Saccharomyces cerevisiae S288C AAT2, AAT1; Escherichia coli K-12 aspC; Arabidopsis thaliana ASP1, ASP2, ASP3, ASP4, ASP5, PAT; Bacillus subtilis subsp. subtilis str. 168 aspB, yhdR]; cysteine transaminase (EC 2.6.1.3) [Homo sapiens GOT1, CISD1; Mus musculus Got1, Cisd1]; tyrosine transaminase (EC 2.6.1.5) [Homo sapiens TAT; Mus musculus Tat; Arabidopsis thaliana ISS1, TAT]; aromatic-amino-acid transaminase (EC 2.6.1.57) [Saccharomyces cerevisiae S288C ARO8, ARO9; Escherichia coli K-12 tyrB]
   note: natural substrates
   ids: KEGG R00895,R00896; MetaCyc CYSTEINE-AMINOTRANSFERASE-RXN; BRENDA BR47681
2. 3-mercaptopyruvate + reduced thioredoxin = pyruvate + hydrogen sulfide + oxidized thioredoxin
   enzyme: 3-mercaptopyruvate sulfurtransferase (EC 2.8.1.2) [Homo sapiens MPST; Mus musculus Mpst; Saccharomyces cerevisiae S288C TUM1; Escherichia coli K-12 sseA; Arabidopsis thaliana STR1, STR2]
   note: two-step reaction (see R12689+R12690); natural substrates, generic
   ids: KEGG R03105; MetaCyc MERCAPYSTRANS-RXN; BRENDA BR48100
Gene names in square brackets are Swiss-Prot proteins with that EC number.